# pre-mRNA-splicing regulator WTAP
KEGG ortholog K22824
Symbol: WTAP

Functional classification:
* KEGG Orthology (KO) > Brite Hierarchies > Protein families: genetic information processing > Messenger RNA biogenesis
* Messenger RNA biogenesis > Eukaryotic type > mRNA processing factors > 3' end processing > N6-methyltransferase complex

Genes in model organisms:
* Homo sapiens (human): WTAP
* Mus musculus (house mouse): Wtap
* Drosophila melanogaster (fruit fly): fl(2)d
* Arabidopsis thaliana (thale cress): FIP37
* Rattus norvegicus (rat): Wtap
* Danio rerio (zebrafish): wtap
* Oryza sativa japonica (Japanese rice): 4341029

References:
* Ortega A et al. Biochemical function of female-lethal (2)D/Wilms' tumor suppressor-1-associated proteins in alternative pre-mRNA splicing. J Biol Chem 278:3040-7 (2003) PMID:12444081
